proteasome inhibitor subunit 1 (PI31)
KEGG ortholog K06700
Symbol: PSMF1

Pathways:
Proteasome (map03050)

Diseases:
Parkinson disease (H00057)
Arthrogryposis multiplex congenita (H02299)
Childhood-onset neurodegeneration with movement disorders, cognitive decline, and brain abnormalities (H03125)

Functional classification:
KEGG Orthology (KO) > Brite Hierarchies > Protein families: genetic information processing > Proteasome
KEGG Orthology (KO) > Brite Hierarchies > Protein families: signaling and cellular processes > Exosome
Proteasome > Eukaryotic proteasome > Regulatory particles > PI31
Exosome > Exosomal proteins > Exosomal proteins of haemopoietic cells  (B-cell, T-cell, DC-cell, reticulocyte, and mast cell)

Genes in model organisms:
Homo sapiens (human): PSMF1
Mus musculus (house mouse): Psmf1
Drosophila melanogaster (fruit fly): PI31
Arabidopsis thaliana (thale cress): AT3G53970
Rattus norvegicus (rat): Psmf1
Danio rerio (zebrafish): psmf1
Oryza sativa japonica (Japanese rice): 4343535

Cross-references:
GO: 0008539

References:
Zaiss DM et al. PI31 is a modulator of proteasome formation and antigen processing. Proc Natl Acad Sci U S A 99:14344-9 (2002) doi:10.1073/pnas.212257299
McCutchen-Maloney SL et al. cDNA cloning, expression, and functional characterization of PI31, a proline-rich inhibitor of the proteasome. J Biol Chem 275:18557-65 (2000) doi:10.1074/jbc.M001697200
